One subsystem of iML1515, a genome-scale metabolic model of Escherichia coli str. K-12 substr. MG1655: 366 reactions and 299 genes (part 3 of 3).

234. Phosphatidylethanolamine transport via ABC system (n-C18:0, periplasm)
   ATP [cytosol] + H2O [cytosol] + Phosphatidylethanolamine (dioctadecanoyl, n-C18:0) [cytosol] => ADP [cytosol] + H+ [cytosol] + Phosphatidylethanolamine (dioctadecanoyl, n-C18:0) [periplasm] + Phosphate [cytosol]
   Genes: msbA [b0914]
   MetaNetX MNXR102450

235. Thiol:disulfide reductase (DsbC)
   Protein disulfide isomerase II (oxidized) [periplasm] + Fused thiol:disulfide interchange protein (reduced) [cytosol] => Protein disulfide isomerase II (reduced) [periplasm] + Fused thiol:disulfide interchange protein (oxidized) [cytosol]
   Genes: dsbC [b2893] and dsbD [b4136]
   MetaNetX MNXR104764

236. L-Cysteinylglycine (Cys-Gly) transport via ABC system (periplasm)
   ATP [cytosol] + Cys Gly [periplasm] + H2O [cytosol] => ADP [cytosol] + Cys Gly [cytosol] + H+ [cytosol] + Phosphate [cytosol]
   Genes: dppA [b3544] and dppC [b3542] and dppB [b3543] and dppF [b3540] and dppD [b3541]
   MetaNetX MNXR96656

237. 2-Acyl-sn-glycero-3-phosphoethanolamine (n-C18:1) transporter via facilitated diffusion (periplasm)
   2-Acyl-sn-glycero-3-phosphoethanolamine (n-C18:1) [periplasm] => 2-Acyl-sn-glycero-3-phosphoethanolamine (n-C18:1) [cytosol]
   Genes: lplT [b2835]
   MetaNetX MNXR94756

238. 2-Acyl-sn-glycero-3-phosphatidate (n-C14:0) transporter via facilitated diffusion (periplasm)
   2-tetradecanoyl-sn-glycerol 3-phosphate [periplasm] => 2-tetradecanoyl-sn-glycerol 3-phosphate [cytosol]
   Genes: lplT [b2835]
   MetaNetX MNXR94744

239. 2-Acyl-sn-glycero-3-phosphatidate (n-C16:0) transporter via facilitated diffusion (periplasm)
   2-hexadecanoyl-sn-glycerol 3-phosphate [periplasm] => 2-hexadecanoyl-sn-glycerol 3-phosphate [cytosol]
   Genes: lplT [b2835]
   MetaNetX MNXR94746

240. 2-Acyl-sn-glycero-3-phosphatidate (n-C18:0) transporter via facilitated diffusion (periplasm)
   2-octadecanoyl-sn-glycerol 3-phosphate [periplasm] => 2-octadecanoyl-sn-glycerol 3-phosphate [cytosol]
   Genes: lplT [b2835]
   MetaNetX MNXR94748

241. 2-Acyl-sn-glycero-3-phosphatidate (n-C14:1) transporter via facilitated diffusion (periplasm)
   2-tetradec-7-enoyl-sn-glycerol 3-phosphate [periplasm] => 2-tetradec-7-enoyl-sn-glycerol 3-phosphate [cytosol]
   Genes: lplT [b2835]
   MetaNetX MNXR94745

242. Phosphatidylethanolamine transport via ABC system (n-C18:1, periplasm)
   ATP [cytosol] + H2O [cytosol] + Phosphatidylethanolamine (dioctadec-11-enoyl, n-C18:1) [cytosol] => ADP [cytosol] + H+ [cytosol] + Phosphatidylethanolamine (dioctadec-11-enoyl, n-C18:1) [periplasm] + Phosphate [cytosol]
   Genes: msbA [b0914]
   MetaNetX MNXR102459

243. 1,2 diacylglycerol transport via flipping (periplasm to cytoplasm, n-C16:1)
   1,2-Diacyl-sn-glycerol (dihexadec-9-enoyl, n-C16:1) [periplasm] => 1,2-Diacyl-sn-glycerol (dihexadec-9-enoyl, n-C16:1) [cytosol]
   MetaNetX MNXR94679

244. 1,2 diacylglycerol transport via flipping (periplasm to cytoplasm, n-C18:1)
   1,2-Diacyl-sn-glycerol (dioctadec-11-enoyl, n-C18:1) [periplasm] => 1,2-Diacyl-sn-glycerol (dioctadec-11-enoyl, n-C18:1) [cytosol]
   MetaNetX MNXR94681

245. Thiol:disulfide reductase (DsbG)
   Fused thiol:disulfide interchange protein (reduced) [cytosol] + Periplasmic disulfide isomerase/thiol-disulphide oxidase (oxidized) [periplasm] => Fused thiol:disulfide interchange protein (oxidized) [cytosol] + Periplasmic disulfide isomerase/thiol-disulphide oxidase (reduced) [periplasm]
   Genes: dsbG [b0604] and dsbD [b4136]
   MetaNetX MNXR104765

246. 2,3-diaminopropionate transport in via proton symport
   2,3-diaminopropionate [periplasm] + H+ [periplasm] => 2,3-diaminopropionate [cytosol] + H+ [cytosol]
   MetaNetX MNXR94727

247. 5-Dehydro-D-gluconate transport via proton symport, reversible (periplasm)
   5-Dehydro-D-gluconate [periplasm] + H+ [periplasm] <=> 5-Dehydro-D-gluconate [cytosol] + H+ [cytosol]
   Genes: idnT [b4265]
   Rhea 28820, 28822; MetaNetX MNXR95066

248. D-galactonate transport via proton symport (periplasm)
   D-Galactonate [periplasm] + H+ [periplasm] => D-Galactonate [cytosol] + H+ [cytosol]
   Genes: dgoT [b3691]
   Rhea 29836, 29838; MetaNetX MNXR99960

249. D-serine transport in via proton symport (periplasm)
   H+ [periplasm] + D-Serine [periplasm] => H+ [cytosol] + D-Serine [cytosol]
   Genes: cycA [b4208]
   MetaNetX MNXR97798

250. Na+/Propionate symporter (periplasm)
   Sodium [periplasm] + Propionate (n-C3:0) [periplasm] => Sodium [cytosol] + Propionate (n-C3:0) [cytosol]
   Genes: putP [b1015]
   MetaNetX MNXR103093

251. Orotate transport via proton symport (2 H) (periplasm)
   2 H+ [periplasm] + Orotate [periplasm] => 2 H+ [cytosol] + Orotate [cytosol]
   Genes: dctA [b3528]
   Rhea 29349, 29348; MetaNetX MNXR102229

252. D-Malate transport via proton symport (2 H) (periplasm)
   2 H+ [periplasm] + D-Malate [periplasm] => 2 H+ [cytosol] + D-Malate [cytosol]
   Genes: dctA [b3528]
   Rhea 28715, 28716; MetaNetX MNXR101340

253. Fructoselysine transport via proton symport (periplasm)
   Fructoselysine [periplasm] + H+ [periplasm] => Fructoselysine [cytosol] + H+ [cytosol]
   Genes: frlA [b3370]
   MetaNetX MNXR99656

254. Psicoselysine transport via proton symport (periplasm)
   H+ [periplasm] + Psicoselysine [periplasm] => H+ [cytosol] + Psicoselysine [cytosol]
   Genes: frlA [b3370]
   MetaNetX MNXR103227

255. Beta-alanine transport in via proton symport (periplasm)
   Beta-Alanine [periplasm] + H+ [periplasm] => Beta-Alanine [cytosol] + H+ [cytosol]
   Genes: cycA [b4208]
   Rhea 29460, 29459; MetaNetX MNXR96212

256. D-alanine transport in via proton symport (periplasm)
   D-Alanine [periplasm] + H+ [periplasm] => D-Alanine [cytosol] + H+ [cytosol]
   Genes: cycA [b4208]
   Rhea 28903, 28904; MetaNetX MNXR97135

257. L-galactonate transport via proton symport (periplasm)
   L-Galactonate [periplasm] + H+ [periplasm] => L-Galactonate [cytosol] + H+ [cytosol]
   Genes: lgoT [b4356]
   Rhea 28823, 28824; MetaNetX MNXR99958

258. Thymine transport out via proton antiport (periplasm)
   H+ [periplasm] + Thymine [cytosol] => H+ [cytosol] + Thymine [periplasm]
   MetaNetX MNXR104854

259. Ethanolamine transport in via proton symport
   Ethanolamine [periplasm] + H+ [periplasm] => Ethanolamine [cytosol] + H+ [cytosol]
   MetaNetX MNXR97975

260. L-alanyl-L-glutamate transport in via proton symport (periplasm)
   L-alanine-L-glutamate [periplasm] + H+ [periplasm] => L-alanine-L-glutamate [cytosol] + H+ [cytosol]
   Genes: dtpA [b1634] or dtpB [b3496] or dtpC [b4130] or dtpD [b0709]
   Rhea 35131, 35132; MetaNetX MNXR101006

261. Methanol reversible transport via diffusion (periplasm)
   Methanol [periplasm] <=> Methanol [cytosol]
   Genes: none (spontaneous)
   Rhea 34873, 34872; MetaNetX MNXR101464

262. Ethanol reversible transport via diffusion (periplasm)
   Ethanol [periplasm] <=> Ethanol [cytosol]
   Genes: none (spontaneous)
   Rhea 35269, 35267; MetaNetX MNXR97980

263. 5-Methylthio-D-ribose transport via proton symport (periplasm)
   5-Methylthio-D-ribose [cytosol] + H+ [cytosol] => 5-Methylthio-D-ribose [periplasm] + H+ [periplasm]
   MetaNetX MNXR95090

264. L-alanyl-D-glutamate transport in via proton symport (periplasm)
   L-alanine-D-glutamate [periplasm] + H+ [periplasm] => L-alanine-D-glutamate [cytosol] + H+ [cytosol]
   Genes: dtpD [b0709] or dtpA [b1634] or dtpB [b3496] or dtpC [b4130]
   Rhea 35123, 35126; MetaNetX MNXR101004

265. 3-hydroxypropionate transport via proton symport (periplasm)
   3-Hydroxypropanoate [cytosol] + H+ [cytosol] => 3-Hydroxypropanoate [periplasm] + H+ [periplasm]
   MetaNetX MNXR94905

266. Biotin transport via proton symport (periplasm)
   Biotin [periplasm] + H+ [periplasm] => Biotin [cytosol] + H+ [cytosol]
   MetaNetX MNXR96334

267. D-xylonate reversible tranposrt (periplasm)
   D-Xylonate [periplasm] <=> D-Xylonate [cytosol]

268. 2-Deoxy-D-glucose transport via PEP:Pyr PTS (periplasm)
   2 Deoxy D glucose [periplasm] + Phosphoenolpyruvate [cytosol] => 2 Deoxy D glucose 6 phosphate [cytosol] + Pyruvate [cytosol]
   Genes: ptsH [b2415] and manX [b1817] and manZ [b1819] and ptsI [b2416] and manY [b1818]

269. Arbutin transport via PEP:Pyr PTS (periplasm)
   Arbutin [periplasm] + Phosphoenolpyruvate [cytosol] => Arbutin 6-phosphate [cytosol] + Pyruvate [cytosol]
   Genes: (bglF [b3722] and ptsI [b2416] and ptsH [b2415]) or (ascF [b2715] and ptsI [b2416] and ptsH [b2415])
   Rhea 34944, 34945; MetaNetX MNXR95932

270. Dimethyl sulfoxide transport via diffusion (periplasm)
   Dimethyl sulfoxide [periplasm] <=> Dimethyl sulfoxide [cytosol]
   Genes: none (spontaneous)
   Rhea 29700, 29701; MetaNetX MNXR97533

271. Pyridoxal import
   Pyridoxal [periplasm] => Pyridoxal [cytosol]
   Rhea 28462, 28465; MetaNetX MNXR103370

272. Na+/ 2,3-Dioxo-L-gulonate symport (periplasm)
   2,3-Dioxo-L-gulonate [periplasm] + Sodium [periplasm] => 2,3-Dioxo-L-gulonate [cytosol] + Sodium [cytosol]
   Genes: yiaM [b3577] and yiaO [b3579] and yiaN [b3578]

273. Pyridoxine import
   Pyridoxine [periplasm] => Pyridoxine [cytosol]
   Rhea 28472, 28470; MetaNetX MNXR103364

274. Pyridoxamine import
   Pyridoxamine [periplasm] => Pyridoxamine [cytosol]
   Rhea 28468, 28467; MetaNetX MNXR103358

275. D-tartrate transport via proton symport (3 H) (periplasm)
   3 H+ [periplasm] + D-tartrate [periplasm] => 3 H+ [cytosol] + D-tartrate [cytosol]
   Genes: dcuB [b4123]
   MetaNetX MNXR104725

276. Chitobiose transport via PEP:Pyr PTS (periplasm)
   N,N'-diacetylchitobiose [periplasm] + Phosphoenolpyruvate [cytosol] => Diacetylchitobiose-6-phosphate [cytosol] + Pyruvate [cytosol]
   Genes: (chbB [b1738] and chbC [b1737] and chbA [b1736]) and ptsH [b2415] and ptsI [b2416]
   MetaNetX MNXR138170

277. F- efflux transport
   Fluoride [cytosol] => Fluoride [periplasm]
   Genes: crcB [b0624]

278. 2,3-dihydroxypropane 1-sulfonate transporter
   2,3-Dihydroxypropane-1-sulfonate [cytosol] => 2,3-Dihydroxypropane-1-sulfonate [periplasm]
   Genes: yihP [b3877]

279. Sulfoquinovose transporter
   Sulphoquinovose [periplasm] => Sulphoquinovose [cytosol]
   Genes: yihO [b3876]

280. Quinate transport (periplasm)
   Quinate [periplasm] <=> Quinate [cytosol]
   Rhea 35197, 35195; MetaNetX MNXR103397

281. Sn-Glycerol 2-phosphate transport via ABC system (periplasm)
   ATP [cytosol] + Glycerol 2-phosphate [periplasm] + H2O [cytosol] => ADP [cytosol] + Glycerol 2-phosphate [cytosol] + H+ [cytosol] + Phosphate [cytosol]
   Genes: ugpC [b3450] and ugpB [b3453] and ugpE [b3451] and ugpA [b3452]
   Rhea 34761, 34759; MetaNetX MNXR100318

282. Cholate transport via proton antiport
   Cholate c [cytosol] + H+ [periplasm] => Cholate c [periplasm] + H+ [cytosol]
   Genes: mdtM [b4337]

283. P-aminobenzoyl glutamate:H+ symporter
   4-aminobenzoyl-glutamate [periplasm] + H+ [periplasm] <=> 4-aminobenzoyl-glutamate [cytosol] + H+ [cytosol]
   Genes: abgT [b1336]

284. Cystine efflux transport
   L Cystine [cytosol] => L Cystine [periplasm]
   Genes: yijE [b3943]

285. FAD transporter, periplasm
   FAD [cytosol] => FAD [periplasm]
   Genes: yeeO [b1985]

286. Transport of poly-?-1,6-N-acetyl-D-glucosamine (poly-?-1,6-N-acetyl-D-glucosamine synthase)
   Poly-?-1,6-N-acetyl-D-glucosamine [cytosol] => Poly-?-1,6-N-acetyl-D-glucosamine [periplasm]
   Genes: pgaD [b1021] and pgaC [b1022]

287. 4-hydroxybenzoate transport out via antiporter
   4-Hydroxybenzoate [cytosol] + H+ [periplasm] => 4-Hydroxybenzoate [periplasm] + H+ [cytosol]
   Genes: aaeB [b3240] and aaeA [b3241]

288. Pseudouridine transport via permease
   Pseudouridine [periplasm] => Pseudouridine [cytosol]
   Genes: psuT [b2164]

289. Methane Transport(periplasm)
   Methane [cytosol] => Methane [periplasm]

290. 1-O-methyl-Beta-D-glucuronate transport via proton symport (periplasm)
   H+ [periplasm] + 1-O-methyl-Beta-D-glucuronate [periplasm] => H+ [cytosol] + 1-O-methyl-Beta-D-glucuronate [cytosol]
   Genes: uidB [b1616]

291. FMN transporter, periplasm
   FMN [cytosol] => FMN [periplasm]
   Genes: yeeO [b1985]

292. Copper transport out via permease (no H+)
   Cu+ [cytosol] => Cu+ [periplasm]
   Genes: mscL [b3291] or mscK [b0465] or ynaI [b1330] or ybdG [b0577] or mscM [b4159] or mscS [b2924] or ybiO [b0808]

293. Uric acid transporter
   H+ [periplasm] + Urate [periplasm] => H+ [cytosol] + Urate [cytosol]
   Genes: uacT [b2888]

294. Methylpshophonic acid abc transporter
   ATP [cytosol] + H2O [cytosol] + Methylphosphonic acid [periplasm] => ADP [cytosol] + H+ [cytosol] + Methylphosphonic acid [cytosol] + Phosphate [cytosol]
   Genes: phnE1 [b4104] and phnD [b4105] and phnC [b4106]

295. L-threonine transport via ABC system (periplasm)
   ATP [cytosol] + H2O [cytosol] + L-Threonine [periplasm] => ADP [cytosol] + H+ [cytosol] + Phosphate [cytosol] + L-Threonine [cytosol]
   Genes: livM [b3456] and livG [b3455] and livJ [b3460] and livH [b3457] and livF [b3454]
   MetaNetX MNXR104849

296. L-threonine efflux transport via proton antiport (periplasm)
   H+ [periplasm] + L-Threonine [cytosol] => H+ [cytosol] + L-Threonine [periplasm]
   Genes: rhtA [b0813] or rhtC [b3823]
   Rhea 28997, 28998; MetaNetX MNXR104851

297. L-threonine  via sodium symport (periplasm)
   Sodium [periplasm] + L-Threonine [periplasm] => Sodium [cytosol] + L-Threonine [cytosol]
   Genes: sstT [b3089]
   MetaNetX MNXR104842

298. L-threonine reversible transport via proton symport (periplasm)
   H+ [periplasm] + L-Threonine [periplasm] => H+ [cytosol] + L-Threonine [cytosol]
   Genes: tdcC [b3116]
   Rhea 28886, 28885; MetaNetX MNXR104850

299. L-tryptophan reversible transport via proton symport (periplasm)
   H+ [periplasm] + L-Tryptophan [periplasm] <=> H+ [cytosol] + L-Tryptophan [cytosol]
   Genes: mtr [b3161] or tnaB [b3709] or aroP [b0112]
   Rhea 28882, 28881; MetaNetX MNXR104950

300. L-tryptophan transport out (periplasm)
   L-Tryptophan [cytosol] => L-Tryptophan [periplasm]
   Genes: yddG [b1473]

301. L-tyrosine reversible transport via proton symport (periplasm)
   H+ [periplasm] + L-Tyrosine [periplasm] <=> H+ [cytosol] + L-Tyrosine [cytosol]
   Genes: tyrP [b1907] or aroP [b0112]
   Rhea 28876, 28875; MetaNetX MNXR105003

302. L-tyrosine transport out (periplasm)
   L-Tyrosine [cytosol] => L-Tyrosine [periplasm]
   Genes: yddG [b1473]

303. L-valine transport via ABC system (periplasm)
   ATP [cytosol] + H2O [cytosol] + L-Valine [periplasm] => ADP [cytosol] + H+ [cytosol] + Phosphate [cytosol] + L-Valine [cytosol]
   Genes: livH [b3457] and livM [b3456] and livJ [b3460] and livG [b3455] and livF [b3454]
   Rhea 29805, 29803; MetaNetX MNXR105187

304. L-valine transport out via proton antiport (periplasm)
   H+ [periplasm] + L-Valine [cytosol] => H+ [cytosol] + L-Valine [periplasm]
   Genes: (ygaH [b2683] and ygaZ [b2682]) or yjeH [b4141]

305. L-valine reversible transport via proton symport (periplasm)
   H+ [periplasm] + L-Valine [periplasm] => H+ [cytosol] + L-Valine [cytosol]
   Genes: brnQ [b0401]
   MetaNetX MNXR105188

306. L-arabinose transport via proton symport (periplasm)
   L-Arabinose [periplasm] + H+ [periplasm] <=> L-Arabinose [cytosol] + H+ [cytosol]
   Genes: araE [b2841]
   MetaNetX MNXR95936

307. L-arabinose transport via proton antiport (periplasm)
   L-Arabinose [cytosol] + H+ [periplasm] => L-Arabinose [periplasm] + H+ [cytosol]
   Genes: ydeA [b1528]
   MetaNetX MNXR95937

308. L-arabinose transport via ABC system (periplasm), EC 3.6.3.17
   L-Arabinose [periplasm] + ATP [cytosol] + H2O [cytosol] => ADP [cytosol] + L-Arabinose [cytosol] + H+ [cytosol] + Phosphate [cytosol]
   Genes: araH [b4460] and araF [b1901] and araG [b1900]
   MetaNetX MNXR95935

309. L-alanine transport via ABC system (periplasm)
   L-Alanine [periplasm] + ATP [cytosol] + H2O [cytosol] => ADP [cytosol] + L-Alanine [cytosol] + H+ [cytosol] + Phosphate [cytosol]
   Genes: livF [b3454] and livM [b3456] and livG [b3455] and livJ [b3460] and livH [b3457]
   MetaNetX MNXR95703

310. L-alanine export via facilited diffusion
   L-Alanine [cytosol] => L-Alanine [periplasm]
   Genes: alaE [b2670]

311. L-alanine transport in via sodium symport (periplasm)
   L-Alanine [periplasm] + Sodium [periplasm] => L-Alanine [cytosol] + Sodium [cytosol]
   Genes: yaaJ [b0007]
   Rhea 29286, 29283; MetaNetX MNXR95692

312. L-alanine transport in via proton symport (periplasm)
   L-Alanine [periplasm] + H+ [periplasm] => L-Alanine [cytosol] + H+ [cytosol]
   Genes: cycA [b4208] or dtpC [b4130]
   Rhea 29446, 29444; MetaNetX MNXR95704

313. Choline transport via ABC system (periplasm)
   ATP [cytosol] + Choline [periplasm] + H2O [cytosol] => ADP [cytosol] + Choline [cytosol] + H+ [cytosol] + Phosphate [cytosol]
   Genes: yehX [b2129] and yehW [b2128] and osmF [b2131] and yehY [b2130]
   Rhea 38715, 38718; MetaNetX MNXR96691

314. Choline transport via proton antiport (periplasm)
   Choline [cytosol] + H+ [periplasm] => Choline [periplasm] + H+ [cytosol]
   Genes: emrE [b0543]

315. Choline transport via proton symport (periplasm)
   Choline [periplasm] + H+ [periplasm] => Choline [cytosol] + H+ [cytosol]
   Genes: betT [b0314] or yeaV [b1801]
   Rhea 28843, 28845; MetaNetX MNXR96692

316. L-cysteine uptake via ABC system (periplasm), EC 3.6.3.21
   ATP [cytosol] + L-Cysteine [periplasm] + H2O [cytosol] => ADP [cytosol] + L-Cysteine [cytosol] + H+ [cytosol] + Phosphate [cytosol]
   Genes: tcyL [b1918] and tcyJ [b1920] and tcyN [b1917]
   Rhea 32798, 32796; MetaNetX MNXR97025

317. L-cysteine export via ABC system (cytoplasm to periplasm), EC 3.6.3.21
   ATP [cytosol] + L-Cysteine [cytosol] + H2O [cytosol] => ADP [cytosol] + L-Cysteine [periplasm] + H+ [cytosol] + Phosphate [cytosol]
   Genes: cydD [b0887] and cydC [b0886]
   Rhea 32796, 32797; MetaNetX MNXR97026

318. L-cysteine export via facilitated transport
   L-Cysteine [cytosol] => L-Cysteine [periplasm]
   Genes: eamB [b2578] or eamA [b1533]
   Rhea 29655, 29656; MetaNetX MNXR97029

319. Lysine/Cadaverine antiporter (periplasm)
   1,5-Diaminopentane [cytosol] + H+ [periplasm] + L-Lysine [periplasm] => 1,5-Diaminopentane [periplasm] + H+ [cytosol] + L-Lysine [cytosol]
   Genes: cadB [b4132]
   MetaNetX MNXR96445

320. L-lysine transport out via proton antiport (cytoplasm to periplasm)
   H+ [periplasm] + L-Lysine [cytosol] => H+ [cytosol] + L-Lysine [periplasm]
   Genes: argO [b2923] or lysO [b0874]
   MetaNetX MNXR101267

321. L-lysine transport via ABC system (periplasm), EC 3.6.3.21
   ATP [cytosol] + H2O [cytosol] + L-Lysine [periplasm] => ADP [cytosol] + H+ [cytosol] + L-Lysine [cytosol] + Phosphate [cytosol]
   Genes: hisQ [b2308] and hisP [b2306] and argT [b2310] and hisM [b2307]
   Rhea 29887, 29888; MetaNetX MNXR101265

322. L-lysine transport in via proton symport (periplasm)
   H+ [periplasm] + L-Lysine [periplasm] => H+ [cytosol] + L-Lysine [cytosol]
   Genes: lysP [b2156]
   Rhea 28913, 28914; MetaNetX MNXR101266

323. Formate transport via diffusion (cytoplasm to periplasm)
   Formate [cytosol] => Formate [periplasm]
   Genes: focA [b0904] or focB [b2492]
   Rhea 29681, 29680; MetaNetX MNXR99620

324. Formate transport via proton symport (uptake only, periplasm)
   Formate [periplasm] + H+ [periplasm] => Formate [cytosol] + H+ [cytosol]
   Genes: focA [b0904] or focB [b2492]
   MetaNetX MNXR99621

325. L-carnitine/D-carnitine antiporter (periplasm)
   D-Carnitine [cytosol] + L-Carnitine [periplasm] => D-Carnitine [periplasm] + L-Carnitine [cytosol]
   Genes: caiT [b0040]
   MetaNetX MNXR96909

326. D-carnitine outward transport (H+ antiport)
   D-Carnitine [periplasm] + H+ [periplasm] <=> D-Carnitine [cytosol] + H+ [cytosol]
   Genes: proP [b4111]
   MetaNetX MNXR96903

327. D-carnitine transport via ABC system (periplasm)
   ATP [cytosol] + D-Carnitine [periplasm] + H2O [cytosol] => ADP [cytosol] + D-Carnitine [cytosol] + H+ [cytosol] + Phosphate [cytosol]
   Genes: proX [b2679] and proV [b2677] and proW [b2678]
   MetaNetX MNXR96902

328. L-leucine transport via ABC system (periplasm)
   ATP [cytosol] + H2O [cytosol] + L-Leucine [periplasm] => ADP [cytosol] + H+ [cytosol] + L-Leucine [cytosol] + Phosphate [cytosol]
   Genes: (livG [b3455] and livJ [b3460] and livH [b3457] and livF [b3454] and livM [b3456]) or (livK [b3458] and livM [b3456] and livG [b3455] and livH [b3457] and livF [b3454])
   Rhea 29810, 29808; MetaNetX MNXR101054

329. L-leucine transport out via proton antiport (periplasm)
   H+ [periplasm] + L-Leucine [cytosol] => H+ [cytosol] + L-Leucine [periplasm]
   Genes: leuE [b1798] or yjeH [b4141]

330. L-leucine reversible transport via proton symport (periplasm)
   H+ [periplasm] + L-Leucine [periplasm] => H+ [cytosol] + L-Leucine [cytosol]
   Genes: brnQ [b0401]
   MetaNetX MNXR101055

331. Melibiose transport in via symport (periplasm)
   H+ [periplasm] + Melibiose [periplasm] => H+ [cytosol] + Melibiose [cytosol]
   Genes: melB [b4120] or lacY [b0343]
   MetaNetX MNXR138587

332. Melibiose transport in via antiport (periplasm)
   H+ [periplasm] + Melibiose [cytosol] => H+ [cytosol] + Melibiose [periplasm]
   Genes: ydeA [b1528]
   MetaNetX MNXR138588

333. L-methionine transport via ABC system (periplasm)
   ATP [cytosol] + H2O [cytosol] + L-Methionine [periplasm] => ADP [cytosol] + H+ [cytosol] + L-Methionine [cytosol] + Phosphate [cytosol]
   Genes: metI [b0198] and metQ [b0197] and metN [b0199]
   Rhea 29780, 29779; MetaNetX MNXR101489

334. L-methionine tranport out via proton antiport (periplasm)
   H+ [periplasm] + L-Methionine [cytosol] => H+ [cytosol] + L-Methionine [periplasm]
   Genes: leuE [b1798] or yjeH [b4141]

335. L-serine via sodium symport (periplasm)
   Sodium [periplasm] + L-Serine [periplasm] => Sodium [cytosol] + L-Serine [cytosol]
   Genes: sstT [b3089]
   Rhea 29576, 29577; MetaNetX MNXR104346

336. L-serine export via facilitated transport
   L-Serine [cytosol] => L-Serine [periplasm]
   Genes: eamA [b1533]

337. L-serine reversible transport via proton symport (periplasm)
   H+ [periplasm] + L-Serine [periplasm] => H+ [cytosol] + L-Serine [cytosol]
   Genes: sdaC [b2796] or tdcC [b3116]
   Rhea 28888, 28887; MetaNetX MNXR104352

338. L-isoleucine transport via ABC system (periplasm)
   ATP [cytosol] + H2O [cytosol] + L-Isoleucine [periplasm] => ADP [cytosol] + H+ [cytosol] + L-Isoleucine [cytosol] + Phosphate [cytosol]
   Genes: livM [b3456] and livG [b3455] and livJ [b3460] and livH [b3457] and livF [b3454]
   Rhea 29820, 29819; MetaNetX MNXR100821

339. L-isoleucine transport out via proton antiport (periplasm)
   H+ [periplasm] + L-Isoleucine [cytosol] => H+ [cytosol] + L-Isoleucine [periplasm]
   Genes: yjeH [b4141]

340. L-isoleucine reversible transport via proton symport (periplasm)
   H+ [periplasm] + L-Isoleucine [periplasm] => H+ [cytosol] + L-Isoleucine [cytosol]
   Genes: brnQ [b0401]
   MetaNetX MNXR100822

341. Indole transport via proton symport, irreversible (periplasm)
   H+ [cytosol] + Indole [cytosol] => H+ [periplasm] + Indole [periplasm]
   Genes: (acrF [b3266] and acrE [b3265]) and tolC [b3035]
   Rhea 29228, 29227; MetaNetX MNXR100835

342. Indole transport via proton symport, reversible (periplasm)
   H+ [periplasm] + Indole [periplasm] => H+ [cytosol] + Indole [cytosol]
   Genes: mtr [b3161]
   Rhea 29228, 29227; MetaNetX MNXR100835

343. Inosine transport in via proton symport (periplasm)
   H+ [periplasm] + Inosine [periplasm] => H+ [cytosol] + Inosine [cytosol]
   Genes: nupG [b2964] or xapB [b2406] or nupC [b2393]
   Rhea 29965, 29964; MetaNetX MNXR100850

344. Inosine transport out via proton antiport (perisplasm)
   H+ [periplasm] + Inosine [cytosol] => H+ [cytosol] + Inosine [periplasm]
   Genes: nepI [b3662]

345. Glycine betaine transport via ABC system (periplasm)
   ATP [cytosol] + Glycine betaine [periplasm] + H2O [cytosol] => ADP [cytosol] + Glycine betaine [cytosol] + H+ [cytosol] + Phosphate [cytosol]
   Genes: (osmF [b2131] and yehX [b2129] and yehY [b2130] and yehW [b2128]) or (proV [b2677] and proX [b2679] and proW [b2678])
   Rhea 32784, 32785; MetaNetX MNXR100314

346. Glycine betaine transport via proton antiport (periplasm)
   Glycine betaine [cytosol] + H+ [periplasm] => Glycine betaine [periplasm] + H+ [cytosol]
   Genes: emrE [b0543]

347. Glycine betaine transport via proton symport (periplasm)
   Glycine betaine [periplasm] + H+ [periplasm] => Glycine betaine [cytosol] + H+ [cytosol]
   Genes: yeaV [b1801] or proP [b4111]
   MetaNetX MNXR100315

348. Lactose transport via proton aniport (periplasm)
   H+ [periplasm] + Lactose [cytosol] => H+ [cytosol] + Lactose [periplasm]
   Genes: ydeA [b1528] or setB [b2170] or setA [b0070]
   Rhea 28864, 28866; MetaNetX MNXR101026

349. Lactose transport via proton symport (periplasm)
   H+ [periplasm] + Lactose [periplasm] => H+ [cytosol] + Lactose [cytosol]
   Genes: lacY [b0343]
   Rhea 28869, 28868; MetaNetX MNXR101025

350. Spermidine transport via ABC system (periplasm), EC 3.6.3.31
   ATP [cytosol] + H2O [cytosol] + Spermidine [periplasm] => ADP [cytosol] + H+ [cytosol] + Phosphate [cytosol] + Spermidine [cytosol]
   Genes: (potD [b1123] and potB [b1125] and potC [b1124] and potA [b1126]) or (ydcV [b1443] and ydcU [b1442] and ydcT [b1441] and ydcS [b1440])
   Rhea 30000, 29999; MetaNetX MNXR104494

351. Spermidine transport out via proton antiport (periplasm)
   H+ [periplasm] + Spermidine [cytosol] => H+ [cytosol] + Spermidine [periplasm]
   Genes: mdtJ [b1600] and mdtI [b1599]
   Rhea 28737, 28738; MetaNetX MNXR104497

352. Manganese (Mn+2) transport in via proton symport (periplasm)
   H+ [periplasm] + Manganese [periplasm] => H+ [cytosol] + Manganese [cytosol]
   Genes: mntH [b2392]
   Rhea 29007, 29010; MetaNetX MNXR101681

353. Manganese transport in via permease (no H+)
   Manganese [cytosol] => Manganese [periplasm]
   Genes: mntP [b1821]

354. Uracil transport in via proton symport (periplasm)
   H+ [periplasm] + Uracil [periplasm] => H+ [cytosol] + Uracil [cytosol]
   Genes: uraA [b2497] or rutG [b1006]
   Rhea 29242, 29239; MetaNetX MNXR105148

355. Uracil export via facillitated diffusion (periplasm)
   Uracil [cytosol] => Uracil [periplasm]

356. Reduced glutathione via ABC system (periplasm)
   ATP [cytosol] + Reduced glutathione [periplasm] + H2O [cytosol] => ADP [cytosol] + Reduced glutathione [cytosol] + H+ [cytosol] + Phosphate [cytosol]
   Genes: gsiC [b0831] and gsiB [b0830] and gsiA [b0829] and gsiD [b0832]
   Rhea 29788, 29787; MetaNetX MNXR100448

357. Glutathione export via ABC system (cytoplasm to periplasm)
   ATP [cytosol] + Reduced glutathione [cytosol] + H2O [cytosol] => ADP [cytosol] + Reduced glutathione [periplasm] + H+ [cytosol] + Phosphate [cytosol]
   Genes: cydC [b0886] and cydD [b0887]
   Rhea 29788, 29791; MetaNetX MNXR100447

358. Guanosine transport in via proton symport (periplasm)
   Guanosine [periplasm] + H+ [periplasm] => Guanosine [cytosol] + H+ [cytosol]
   Genes: nupG [b2964]
   MetaNetX MNXR100434

359. Guanosine transport out via proton antiport (periplasm)
   Guanosine [cytosol] + H+ [periplasm] => Guanosine [periplasm] + H+ [cytosol]
   Genes: nepI [b3662]

360. L-phenylalanine reversible transport via proton symport (periplasm)
   H+ [periplasm] + L-Phenylalanine [periplasm] <=> H+ [cytosol] + L-Phenylalanine [cytosol]
   Genes: pheP [b0576] or aroP [b0112]
   Rhea 28926, 28923; MetaNetX MNXR102635

361. L-phenylalanine transport out (periplasm)
   L-Phenylalanine [cytosol] => L-Phenylalanine [periplasm]
   Genes: yddG [b1473]

362. Glycine transport in via sodium symport (periplasm)
   Glycine [periplasm] + Sodium [periplasm] => Glycine [cytosol] + Sodium [cytosol]
   Genes: yaaJ [b0007]
   MetaNetX MNXR100351

363. Glycine transport via facillitated diffusion
   Glycine [cytosol] <=> Glycine [periplasm]
   Genes: glpF [b3927]

364. Glycine transport in via proton symport (periplasm)
   Glycine [periplasm] + H+ [periplasm] => Glycine [cytosol] + H+ [cytosol]
   Genes: yeaV [b1801] or cycA [b4208]
   Rhea 28901, 28902; MetaNetX MNXR100368

365. Quorum signal AI-2 exporter
   (2R,4S)-2-methyl-2,3,3,4-tetrahydroxytetrahydrofuran [cytosol] => (2R,4S)-2-methyl-2,3,3,4-tetrahydroxytetrahydrofuran [periplasm]
   Genes: tqsA [b1601]

366. Autoinducer-2 ABC transporter
   ATP [cytosol] + H2O [cytosol] + (2R,4S)-2-methyl-2,3,3,4-tetrahydroxytetrahydrofuran [periplasm] => ADP [cytosol] + H+ [cytosol] + (2R,4S)-2-methyl-2,3,3,4-tetrahydroxytetrahydrofuran [cytosol] + Phosphate [cytosol]
   Genes: lsrB [b1516] and lsrA [b1513] and lsrD [b1515] and lsrC [b1514]

Subsystem: Transport, Inner Membrane